EC 3.1.3.26: 4-phytase (BRENDA) (part 2 of 14)

Protein (continued):
- the enzyme may be a 3-phytase, EC 3.1.3.8, or a 4-phytase (synonym 6-phytase, EC 3.1.3.26). The product of the hydrolysis of myo-inositol hexakisphosphate to 1D-myo-inositol 1,2,4,5,6-pentakisphosphate (3-phytase) or 1D-myo-inositol 1,2,3,5,6-pentakisphosphate (4-phytase) (i.e. 1L-myo-inositol 1,2,3,4,5-pentakisphosphate if 1L numbering is applied) has not been analyzed. The reaction was monitored by analyzing the released phosphate; Kodamaea ohmeri, Bacillus amyloliquefaciens, Bacillus licheniformis, Bacillus sp. (in: Bacteria), Bacillus sp. (in: Bacteria) KHU-10, Bacillus subtilis, Sporolactobacillus laevolacticus, Aspergillus niger, Serratia plymuthica, Serratia plymuthica IC1270, Papiliotrema laurentii, Papiliotrema laurentii AL27, Phaseolus vulgaris, Thermothelomyces heterothallicus, Peniophora lycii [Li 2008, Fu 2008, Pires 2008, Shedova 2008, Pavlova 2008, Oomah 2008, Ullah 2008a, Ullah 2008b, Singh 2008, Correia 2008]
- van Teighem; Aspergillus niger [Vats 2004]
- van Teighem. The enzyme may be a 3-phytase (EC 3.1.3.8), or a 4-phytase (synonym 6-phytase, EC 3.1.3.26). The product of the hydrolysis of myo-inositol hexakisphosphate to 1D-myo-inositol 1,2,4,5,6-pentakisphosphate or alternatively 1D-myo-inositol 1,2,3,5,6-pentakisphosphate has not been identified.; Aspergillus niger [Vats 2005]
- var. amiga. The enzyme may be a 3-phytase (EC 3.1.3.8), or a 4-phytase (synonym 6-phytase, EC 3.1.3.26). The product of the hydrolysis of myo-inositol hexakisphosphate to 1D-myo-inositol 1,2,4,5,6-pentakisphosphate or alternatively 1D-myo-inositol 1,2,3,5,6-pentakisphosphate has not been identified.; Lupinus albus [Greiner 2002]
- A0A0E3VIU5 (isolated from Lake Kasumigaura, Japan); Burkholderia sp. a13(2014), Burkholderia sp. a13(2014) JCM 30421 [Graminho 2015]
- A0A125R6G8 (Bacteroides ruminicola, isolated from Mehsani buffalo rumen); Prevotella ruminicola [Mootapally 2016]
- A0A1D7YZ01 (The enzyme may be a 3-phytase, EC 3.1.3.8, or a 4-phytase (synonym 6-phytase, EC 3.1.3.26). The product of the hydrolysis of myo-inositol hexakisphosphate to 1D-myo-inositol 1,2,4,5,6-pentakisphosphate (3-phytase) or 1D-myo-inositol 1,2,3,5,6-pentakisphosphate (4-phytase) (i.e. 1L-myo-inositol 1,2,3,4,5-pentakisphosphate if 1L numbering is applied) has not been analyzed. The reaction was monitored by analyzing the released phosphate; DSMZ 18074, the enzyme may be a 3-phytase, EC 3.1.3.8, or a 4-phytase (synonym 6-phytase, EC 3.1.3.26). The product of the hydrolysis of myo-inositol hexakisphosphate to 1D-myo-inositol 1,2,4,5,6-pentakisphosphate (3-phytase) or 1D-myo-inositol 1,2,3,5,6-pentakisphosphate (4-phytase) (i.e. 1L-myo-inositol 1,2,3,4,5-pentakisphosphate if 1L numbering is applied) has not been analyzed. The reaction was monitored by analyzing the released phosphate); Pectobacterium wasabiae [Shao 2008]
- A5A5J1 (The enzyme may be a 3-phytase, EC 3.1.3.8, or a 4-phytase (synonym 6-phytase, EC 3.1.3.26). The product of the hydrolysis of myo-inositol hexakisphosphate to 1D-myo-inositol 1,2,4,5,6-pentakisphosphate (3-phytase) or 1D-myo-inositol 1,2,3,5,6-pentakisphosphate (4-phytase) (i.e. 1L-myo-inositol 1,2,3,4,5-pentakisphosphate if 1L numbering is applied) has not been analyzed. The reaction was monitored by analyzing the released phosphate; the enzyme may be a 3-phytase, EC 3.1.3.8, or a 4-phytase (synonym 6-phytase, EC 3.1.3.26). The product of the hydrolysis of myo-inositol hexakisphosphate to 1D-myo-inositol 1,2,4,5,6-pentakisphosphate (3-phytase) or 1D-myo-inositol 1,2,3,5,6-pentakisphosphate (4-phytase) (i.e. 1L-myo-inositol 1,2,3,4,5-pentakisphosphate if 1L numbering is applied) has not been analyzed. The reaction was monitored by analyzing the released phosphate); Bacillus sp. (in: Bacteria) [Rao 2008]
- appA (B4X9S4); Yersinia rohdei [Huang 2008, Niu 2017]
- appA (P07102); Escherichia coli [Wang 2013, Fakhravar 2018]
- appA (P07102) (gene APPA); Escherichia coli [Fu 2011]
- appA (P07102) (the enzyme may be a 3-phytase, EC 3.1.3.8, or a 4-phytase (synonym 6-phytase, EC 3.1.3.26). The product of the hydrolysis of myo-inositol hexakisphosphate to 1D-myo-inositol 1,2,4,5,6-pentakisphosphate (3-phytase) or 1D-myo-inositol 1,2,3,5,6-pentakisphosphate (4-phytase) (i.e. 1L-myo-inositol 1,2,3,4,5-pentakisphosphate if 1L numbering is applied) has not been analyzed. The reaction was monitored by analyzing the released phosphate); Escherichia coli [Ullah 2008a]
- appA2 (Q6RK08) (the enzyme may be a 3-phytase, EC 3.1.3.8, or a 4-phytase (synonym 6-phytase, EC 3.1.3.26). The product of the hydrolysis of myo-inositol hexakisphosphate to 1D-myo-inositol 1,2,4,5,6-pentakisphosphate (3-phytase) or 1D-myo-inositol 1,2,3,5,6-pentakisphosphate (4-phytase) (i.e. 1L-myo-inositol 1,2,3,4,5-pentakisphosphate if 1L numbering is applied) has not been analyzed. The reaction was monitored by analyzing the released phosphate); Escherichia coli [Kim 2008]
- B6RGT1; Yersinia kristensenii [Niu 2017]
- Blon_0263 (B7GTV0); Bifidobacterium longum subsp. infantis, Bifidobacterium longum subsp. infantis ATCC 15697, Bifidobacterium longum subsp. infantis DSM 20088, Bifidobacterium longum subsp. infantis JCM 1222, Bifidobacterium longum subsp. infantis NCTC 11817, Bifidobacterium longum subsp. infantis S12 [Garcia-Mantrana 2016]
- C0BTR1; Bifidobacterium pseudocatenulatum, Bifidobacterium pseudocatenulatum ATCC 27919 [Garcia-Mantrana 2016]
- C0K087 (The enzyme may be a 3-phytase, EC 3.1.3.8, or a 4-phytase (synonym 6-phytase, EC 3.1.3.26). The product of the hydrolysis of myo-inositol hexakisphosphate to 1D-myo-inositol 1,2,4,5,6-pentakisphosphate (3-phytase) or 1D-myo-inositol 1,2,3,5,6-pentakisphosphate (4-phytase) (i.e. 1L-myo-inositol 1,2,3,4,5-pentakisphosphate if 1L numbering is applied) has not been analyzed. The reaction was monitored by analyzing the released phosphate; the enzyme may be a 3-phytase, EC 3.1.3.8, or a 4-phytase (synonym 6-phytase, EC 3.1.3.26). The product of the hydrolysis of myo-inositol hexakisphosphate to 1D-myo-inositol 1,2,4,5,6-pentakisphosphate (3-phytase) or 1D-myo-inositol 1,2,3,5,6-pentakisphosphate (4-phytase) (i.e. 1L-myo-inositol 1,2,3,4,5-pentakisphosphate if 1L numbering is applied) has not been analyzed. The reaction was monitored by analyzing the released phosphate); Brevundimonas sp. Gc-2-c [Huang 2009]
- D9I0I9; Penicillium oxalicum, Penicillium oxalicum KCTC6440 [Kim 2015]
- F6IQ86 (isolated from wheat rhizosphere); Shigella sp. CD2 [Pal Roy 2016]
- HFphytase (C4B6T1); Cyberlindnera fabianii, Cyberlindnera fabianii J640 [Watanabe 2009]
- O00096 (The enzyme may be a 3-phytase (EC 3.1.3.8), or a 4-phytase (synonym 6-phytase, EC 3.1.3.26). The product of the hydrolysis of myo-inositol hexakisphosphate to 1D-myo-inositol 1,2,4,5,6-pentakisphosphate or alternatively 1D-myo-inositol 1,2,3,5,6-pentakisphosphate has not been identified.); Thermomyces dupontii [Vohra 2003]
- O93838 (The enzyme may be a 3-phytase (EC 3.1.3.8), or a 4-phytase (synonym 6-phytase, EC 3.1.3.26). The product of the hydrolysis of myo-inositol hexakisphosphate to 1D-myo-inositol 1,2,4,5,6-pentakisphosphate or alternatively 1D-myo-inositol 1,2,3,5,6-pentakisphosphate has not been identified.); Aspergillus niger SK57 [Vohra 2003]
- O93838, phyA (P34752) (O93838: The enzyme may be a 3-phytase (EC 3.1.3.8), or a 4-phytase (synonym 6-phytase, EC 3.1.3.26). The product of the hydrolysis of myo-inositol hexakisphosphate to 1D-myo-inositol 1,2,4,5,6-pentakisphosphate or alternatively 1D-myo-inositol 1,2,3,5,6-pentakisphosphate has not been identified.; phyA (P34752): strain 92 and strain NRRL 3135. The enzyme may be a 3-phytase (EC 3.1.3.8), or a 4-phytase (synonym 6-phytase, EC 3.1.3.26). The product of the hydrolysis of myo-inositol hexakisphosphate to 1D-myo-inositol 1,2,4,5,6-pentakisphosphate or alternatively 1D-myo-inositol 1,2,3,5,6-pentakisphosphate has not been identified.); Aspergillus niger [Vohra 2003]
- PAPhy (C4PKL2); Hordeum vulgare [Holme 2017]
- PAPhy (D6QSX9) (isozyme b; isozyme b); Oryza sativa Japonica Group, Oryza sativa Japonica Group Himalaya [Dionisio 2011]
- PHO112 (A0A1D8PS71); Candida albicans, Candida albicans ATCC MYA-2876 [Tsang 2017]
- phy (B1GSN6) (the enzyme may be a 3-phytase, EC 3.1.3.8, or a 4-phytase (synonym 6-phytase, EC 3.1.3.26). The product of the hydrolysis of myo-inositol hexakisphosphate to 1D-myo-inositol 1,2,4,5,6-pentakisphosphate (3-phytase) or 1D-myo-inositol 1,2,3,5,6-pentakisphosphate (4-phytase) (i.e. 1L-myo-inositol 1,2,3,4,5-pentakisphosphate if 1L numbering is applied) has not been analyzed. The reaction was monitored by analyzing the released phosphate); Bacillus subtilis [Farhat 2008]
- phyA (B3VPB2) (BCC18313 (TR86), the enzyme may be a 3-phytase, EC 3.1.3.8, or a 4-phytase (synonym 6-phytase, EC 3.1.3.26). The product of the hydrolysis of myo-inositol hexakisphosphate to 1D-myo-inositol 1,2,4,5,6-pentakisphosphate (3-phytase) or 1D-myo-inositol 1,2,3,5,6-pentakisphosphate (4-phytase) (i.e. 1L-myo-inositol 1,2,3,4,5-pentakisphosphate if 1L numbering is applied) has not been analyzed. The reaction was monitored by analyzing the released phosphate); Aspergillus japonicus [Promdonkoy 2009]
- phyA (B3VPB3) (BCC18081 (TR170), the enzyme may be a 3-phytase, EC 3.1.3.8, or a 4-phytase (synonym 6-phytase, EC 3.1.3.26). The product of the hydrolysis of myo-inositol hexakisphosphate to 1D-myo-inositol 1,2,4,5,6-pentakisphosphate (3-phytase) or 1D-myo-inositol 1,2,3,5,6-pentakisphosphate (4-phytase) (i.e. 1L-myo-inositol 1,2,3,4,5-pentakisphosphate if 1L numbering is applied) has not been analyzed. The reaction was monitored by analyzing the released phosphate); Aspergillus niger [Promdonkoy 2009]
- phyA (H9TUK5); Hafnia alvei [Ariza 2013]
- phyA (H9TUK6); Yersinia kristensenii [Ariza 2013]
- phyA (O00085) (The enzyme may be a 3-phytase (EC 3.1.3.8), or a 4-phytase (synonym 6-phytase, EC 3.1.3.26). The product of the hydrolysis of myo-inositol hexakisphosphate to 1D-myo-inositol 1,2,4,5,6-pentakisphosphate or alternatively 1D-myo-inositol 1,2,3,5,6-pentakisphosphate has not been identified.); Aspergillus terreus, Aspergillus terreus CBS [Vohra 2003]
- phyA (O00092) (ATCC 130703. The enzyme may be a 3-phytase (EC 3.1.3.8), or a 4-phytase (synonym 6-phytase, EC 3.1.3.26). The product of the hydrolysis of myo-inositol hexakisphosphate to 1D-myo-inositol 1,2,4,5,6-pentakisphosphate or alternatively 1D-myo-inositol 1,2,3,5,6-pentakisphosphate has not been identified.); Aspergillus fumigatus [Vohra 2003]
- phyA (O00093) (The enzyme may be a 3-phytase (EC 3.1.3.8), or a 4-phytase (synonym 6-phytase, EC 3.1.3.26). The product of the hydrolysis of myo-inositol hexakisphosphate to 1D-myo-inositol 1,2,4,5,6-pentakisphosphate or alternatively 1D-myo-inositol 1,2,3,5,6-pentakisphosphate has not been identified.; phyA (O00093): The enzyme may be a 3-phytase (EC 3.1.3.8), or a 4-phytase (synonym 6-phytase, EC 3.1.3.26). The product of the hydrolysis of myo-inositol hexakisphosphate to 1D-myo-inositol 1,2,4,5,6-pentakisphosphate or alternatively 1D-myo-inositol 1,2,3,5,6-pentakisphosphate has not been identified.); Aspergillus nidulans [Vohra 2003]
- PHYA (O00107) (The enzyme may be a 3-phytase (EC 3.1.3.8), or a 4-phytase (synonym 6-phytase, EC 3.1.3.26). The product of the hydrolysis of myo-inositol hexakisphosphate to 1D-myo-inositol 1,2,4,5,6-pentakisphosphate or alternatively 1D-myo-inositol 1,2,3,5,6-pentakisphosphate has not been identified.; PHYA (O00107): The enzyme may be a 3-phytase (EC 3.1.3.8), or a 4-phytase (synonym 6-phytase, EC 3.1.3.26). The product of the hydrolysis of myo-inositol hexakisphosphate to 1D-myo-inositol 1,2,4,5,6-pentakisphosphate or alternatively 1D-myo-inositol 1,2,3,5,6-pentakisphosphate has not been identified.); Thermothelomyces heterothallicus [Vohra 2003]
- phyA (P34753) (var. awamorii ATCC 38854. The enzyme may be a 3-phytase (EC 3.1.3.8), or a 4-phytase (synonym 6-phytase, EC 3.1.3.26). The product of the hydrolysis of myo-inositol hexakisphosphate to 1D-myo-inositol 1,2,4,5,6-pentakisphosphate or alternatively 1D-myo-inositol 1,2,3,5,6-pentakisphosphate has not been identified.); Aspergillus awamori [Vohra 2003]
- phyA (Q6YNE9); Penicillium oxalicum, Penicillium oxalicum PJ3 [Lee 2015]
- phyA (Q7WUJ1) (The enzyme may be a 3-phytase (EC 3.1.3.8), or a 4-phytase (synonym 6-phytase, EC 3.1.3.26). The product of the hydrolysis of myo-inositol hexakisphosphate to 1D-myo-inositol 1,2,4,5,6-pentakisphosphate or alternatively 1D-myo-inositol 1,2,3,5,6-pentakisphosphate has not been identified.); Selenomonas ruminantium, Selenomonas ruminantium JY35 [D'Silva 2000]
- phyA (Q96VF5); Trametes pubescens [Lassen 2001]
- phyA (Q96VH9); Peniophora lycii [Lassen 2001]
- phyA (Q96VT0); Agrocybe pediades [Lassen 2001]
- phyA2 (Q96VK8), phyA1 (Q96VK9); Ceriporia sp. [Lassen 2001]
- phyAsl (Q0ZQI5), phyBsl (Q0ZQJ1) (phyAsl (Q0ZQI5): fragment; strain ATCC 49690; phyBsl (Q0ZQJ1): fragment; strain ATCC 49690); Selenomonas lacticifex [Nakashima 2007]
- phyL (Q8KTX7) (The enzyme may be a 3-phytase (EC 3.1.3.8), or a 4-phytase (synonym 6-phytase, EC 3.1.3.26). The product of the hydrolysis of myo-inositol hexakisphosphate to 1D-myo-inositol 1,2,4,5,6-pentakisphosphate or alternatively 1D-myo-inositol 1,2,3,5,6-pentakisphosphate has not been identified.); Bacillus licheniformis [Tye 2002]
- phyt (A2TBB4) (the enzyme may be a 3-phytase, EC 3.1.3.8, or a 4-phytase (synonym 6-phytase, EC 3.1.3.26). The product of the hydrolysis of myo-inositol hexakisphosphate to 1D-myo-inositol 1,2,4,5,6-pentakisphosphate (3-phytase) or 1D-myo-inositol 1,2,3,5,6-pentakisphosphate (4-phytase) (i.e. 1L-myo-inositol 1,2,3,4,5-pentakisphosphate if 1L numbering is applied) has not been analyzed. The reaction was monitored by analyzing the released phosphate); Debaryomyces castellii [Ragon 2008]
- Q000T0; Yersinia intermedia, Yersinia intermedia H-27 [Huang 2006]
- Q003Y3; Citrobacter amalonaticus, Citrobacter amalonaticus CGMCC 1696 [Luo 2007]
- Q93XG4; Glycine max [Chiera 2004]
- YPO1648 (Q7CIZ7); Yersinia pestis [Huang 2008]

Natural substrates and products:
- constitutive enzyme; Lilium longiflorum [Baldi 1988]
- degradation of phytate by high-phytase Saccharomyces cerevisiae strains during simulated gastrointestinal digestion. The enzyme may be a 3-phytase, EC 3.1.3.8, or a 6-phytase, EC 3.1.3.26. The product of the hydrolysis of myo-inositol hexakisphosphate i.e. myo-inositol 1,2,3,4,5-pentakisphosphate or myo-inositol 1,3,4,5,6-pentakisphosphate has not been identified; Saccharomyces cerevisiae, Saccharomyces cerevisiae BY85 [Haraldsson 2005]
- determination of phytase activity of bacteriocins producing lactic acid bacteria previously isolated from spontaneous rye sourdough. The results show that the highest extracellular phytase activity produces Pediococcus pentosaceus KTU05-8 and KTU05-9 strains, as compared to Lactobacillus sakei strain KTU05-6, Pediococcus acidilactici strain KTU05-7, and Pediococcus pentosaceus KTU05-10, with a volumetric phytase activity of 32 and 54 U/ml, respectively, under conditions similar to leavening of bread dough (pH 5.5 and 30°C). In vitro studies in simulated gastrointestinal tract media pH provide that bioproducts prepared with Pediococcus pentosaceus strains used in wholemeal wheat bread preparation increase solubility of iron, zinc, manganese, calcium, and phosphorus average 30%; Pediococcus pentosaceus [Cizeikiene 2015]
- effect of sourdough on the myo-inositol phosphates levels, overview; Bifidobacterium pseudocatenulatum, Bifidobacterium longum subsp. infantis, Bifidobacterium longum subsp. infantis S12, Bifidobacterium longum subsp. infantis JCM 1222, Bifidobacterium longum subsp. infantis NCTC 11817, Bifidobacterium longum subsp. infantis DSM 20088, Bifidobacterium longum subsp. infantis ATCC 15697, Bifidobacterium pseudocatenulatum ATCC 27919 [Garcia-Mantrana 2016]
- highest activity in cells in the late stationary phase; Avena sativa [Greiner 1999]
- highest activity under anaerobic conditions, during the exponential growth no activity observed; Escherichia coli [Greiner 1993]
- role of phytase in Ca2+ mobilization during germination of mung bean seed via a salvage pathway that involves allosteric activation by myo-inositol triphosphate; Vigna radiata [Padmanabhan 2001]
- undegraded phytates can cause mineral deficiencies in humans. The presence of undigested phytate in the colon may protect against the development of colonic carcinoma; Homo sapiens [Iqbal 1994]
- myo-inositol hexakisphosphate + H2O -> 1D-myo-inositol 1,2,3,5,6-pentakisphosphate + phosphate; Escherichia coli, Yersinia rohdei [Fakhravar 2018, Niu 2017]
- myo-inositol hexakisphosphate + H2O -> 1D-myo-inositol pentakisphosphate + phosphate (phosphate cleavage position is not determined, cf. EC 3.1.3.8 and 3.1.3.26); Enterobacter sp. ACSS, Priestia aryabhattai, Priestia aryabhattai RS1, Bifidobacterium pseudocatenulatum, Bifidobacterium longum subsp. infantis, Bifidobacterium longum subsp. infantis S12, Bifidobacterium longum subsp. infantis JCM 1222, Bifidobacterium longum subsp. infantis NCTC 11817, Bifidobacterium longum subsp. infantis DSM 20088, Bifidobacterium longum subsp. infantis ATCC 15697, Bifidobacterium pseudocatenulatum ATCC 27919, Rhodotorula mucilaginosa, Rhodotorula mucilaginosa JMUY14, Penicillium oxalicum, Penicillium oxalicum KCTC6440, Burkholderia sp. a13(2014), Burkholderia sp. a13(2014) JCM 30421, uncultured bacterium, Prevotella ruminicola, Penicillium chrysogenum, Penicillium chrysogenum CCT 1273, Loigolactobacillus coryniformis, Loigolactobacillus coryniformis MH121153, Hordeum vulgare, Penicillium oxalicum PJ3, Yersinia kristensenii [Chanderman 2016, Pal Roy 2017, Garcia-Mantrana 2016, Yu 2015, Kim 2015, Graminho 2015, Tan 2015, Tan 2016, Mootapally 2016, Ribeiro Correa 2015, Demir 2018, Holme 2017, Lee 2015, Niu 2017]
- myo-inositol hexakisphosphate + H2O -> 1D-myo-inositol pentakisphosphate + phosphate (phosphate cleavage position is not determined, cf. EC 3.1.3.8, 3.1.3.26, and 3.1.3.72); Shigella sp. CD2 [Pal Roy 2016]
- myo-inositol hexakisphosphate + H2O -> ? + phosphate (constitutive); Schwanniomyces castellii [Vohra 2003]
- myo-inositol hexakisphosphate + H2O -> ? + phosphate (constitutive enzyme); Escherichia coli, Klebsiella aerogenes, Pseudomonas sp., Bacillus sp. (in: Bacteria), Selenomonas ruminantium, Aspergillus carbonarius, Aspergillus carneus, Rhizopus microsporus var. oligosporus, Blastobotrys adeninivorans, Cyberlindnera rhodanensis, Scheffersomyces spartinae, Aspergillus awamori, Bacillus sp. (in: Bacteria) DS1 [Vohra 2003]
- myo-inositol hexakisphosphate + H2O -> ? + phosphate (inducible); Klebsiella aerogenes [Vohra 2003]
- myo-inositol hexakisphosphate + H2O -> ? + phosphate (inducible enzyme); Bacillus subtilis, Enterobacter sp., Lactobacillus amylovorus [Vohra 2003]
- myo-inositol-1,2,3,4,5,6-hexakisphosphate + H2O -> ? + phosphate; Escherichia coli, Oryza sativa Japonica Group, Oryza sativa Japonica Group Himalaya [Fu 2011, Dionisio 2011]

References:
[Greiner 1999] Greiner, R.; Alminger, M.L. Purification and characterization of a phytate-degrading enzyme from germinated oat (Avena sativa) (1999), J. Sci. Food Agric., 79, 1453-1460.
[Greiner 1993] Greiner, R.; Konietzny, U.; Jany, K.D. Purification and characterization of two phytases from Escherichia coli (1993), Arch. Biochem. Biophys., 303, 107-113.
[Baldi 1988] Baldi, B.G.; Scott, J.J.; Everard, J.D.; Loewus, F.A. Localization of constitutive phytases in lily pollen and properties of the pH 8 form (1988), Plant Sci., 56, 137-147.
[Iqbal 1994] Iqbal, T.H.; Lewis, K.O.; Cooper, B.T. Phytase activity in the human and rat small intestine (1994), Gut, 35, 1233-1236.
[Lassen 2001] Lassen, S.F.; Breinholt, J.; Ostergaard, P.R.; Brugger, R.; Bischoff, A.; Wyss, M.; Fuglsang, C.C. Expression, gene cloning, and characterization of five novel phytases from four basidiomycete fungi: Peniophora lycii, Agrocybe pediades, a Ceriporia sp., and Trametes pubescens (2001), Appl. Environ. Microbiol., 67, 4701-4707.
[Tye 2002] Tye, A.J.; Siu, F.K.Y.; Leung, T.Y.C.; Lim, B.L. Molecular cloning and the biochemical characterization of two novel phytases from B. subtilis 168 and B. licheniformis (2002), Appl. Microbiol. Biotechnol., 59, 190-197.
[D'Silva 2000] D'Silva, C.G.; Bae, H.D.; Yanke, L.J.; Cheng, K.J.; Selinger, L.B. Localization of phytase in Selenomonas ruminantium and Mitsuokella multiacidus by transmission electron microscopy (2000), Can. J. Microbiol., 46, 391-395.
[Vohra 2003] Vohra, A.; Satyanarayana, T. Phytases: microbial sources, production, purification, and potential biotechnological applications (2003), Crit. Rev. Biotechnol., 23, 29-60.
[Greiner 2002] Greiner, R. Purification and characterization of three phytases from germinated lupine seeds (Lupinus albus var. amiga) (2002), J. Agric. Food Chem., 50, 6858-6864.
[Padmanabhan 2001] Padmanabhan, U.; Dasgupta, S.; Biswas, B.B.; Dasgupta, D. High affinity association of myo-inositol trisphosphates with phytase and its effect upon the catalytic potential of the enzyme (2001), J. Biol. Chem., 276, 43635-43644.
[Vats 2004] Vats, P.; Sahoo, D.K.; Banerjee, U.C. Production of phytase (myo-inositolhexakisphosphate phosphohydrolase) by Aspergillus niger van Teighem in laboratory-scale fermenter (2004), Biotechnol. Prog., 20, 737-743.
[Haraldsson 2005] Haraldsson, A.K.; Veide, J.; Andlid, T.; Alminger, M.L.; Sandberg, A.S. Degradation of phytate by high-phytase Saccharomyces cerevisiae strains during simulated gastrointestinal digestion (2005), J. Agric. Food Chem., 53, 5438-5444.
[Vats 2005] Vats, P.; Banerjee, U.C. Biochemical characterisation of extracellular phytase (myo-inositol hexakisphosphate phosphohydrolase) from a hyper-producing strain of Aspergillus niger van Teighem (2005), J. Ind. Microbiol. Biotechnol., 32, 141-147.
[Chiera 2004] Chiera, J.M.; Finer, J.J.; Grabau, E.A. Ectopic expression of a soybean phytase in developing seeds of Glycine max to improve phosphorus availability (2004), Plant Mol. Biol., 56, 895-904.
[Huang 2006] Huang, H.; Luo, H.; Yang, P.; Meng, K.; Wang, Y.; Yuan, T.; Bai, Y.; Yao, B. A novel phytase with preferable characteristics from Yersinia intermedia (2006), Biochem. Biophys. Res. Commun., 350, 884-889.
[Luo 2007] Luo, H.; Huang, H.; Yang, P.; Wang, Y.; Yuan, T.; Wu, N.; Yao, B.; Fan, Y. A novel phytase appA from Citrobacter amalonaticus CGMCC 1696: gene cloning and overexpression in Pichia pastoris (2007), Curr. Microbiol., 55, 185-192.
[Nakashima 2007] Nakashima, B.A.; McAllister, T.A.; Sharma, R.; Selinger, L.B. Diversity of phytases in the rumen (2007), Microb. Ecol., 53, 82-88.
[Ragon 2008] Ragon, M.; Neugnot-Roux, V.; Chemardin, P.; Moulin, G.; Boze, H. Molecular gene cloning and overexpression of the phytase from Debaryomyces castellii CBS 2923 (2008), Protein Expr. Purif., 58, 275-283.
[Li 2008] Li, X.; Chi, Z.; Liu, Z.; Yan, K.; Li, H. Phytase production by a marine yeast Kodamea ohmeri BG3 (2008), Appl. Biochem. Biotechnol., 149, 183-193.
[Fu 2008] Fu, S.; Sun, J.; Qian, L.; Li, Z. Bacillus phytases: present scenario and future perspectives (2008), Appl. Biochem. Biotechnol., 151, 1-8.
[Huang 2009] Huang, H.; Shi, P.; Wang, Y.; Luo, H.; Shao, N.; Wang, G.; Yang, P.; Yao, B. Gene diversity of beta-propeller phytase in the intestinal contents of grass carp insight into the major phosphorus release from phytate in nature (2009), Appl. Environ. Microbiol., 75, 1508-1516.
[Kim 2008] Kim, M.S.; Weaver, J.D.; Lei, X.G. Assembly of mutations for improving thermostability of Escherichia coli AppA2 phytase (2008), Appl. Microbiol. Biotechnol., 79, 751-758.
[Huang 2008] Huang, H.; Luo, H.; Wang, Y.; Fu, D.; Shao, N.; Wang, G.; Yang, P.; Yao, B. A novel phytase from Yersinia rohdei with high phytate hydrolysis activity under low pH and strong pepsin conditions (2008), Appl. Microbiol. Biotechnol., 80, 417-426.
[Pires 2008] Pires, A.S.; Cabral, M.G.; Fevereiro, P.; Stoger, E.; Abranches, R. High levels of stable phytase accumulate in the culture medium of transgenic Medicago truncatula cell suspension cultures (2008), Biotechnol. J., 3, 916-923.
[Promdonkoy 2009] Promdonkoy, P.; Tang, K.; Sornlake, W.; Harnpicharnchai, P.; Kobayashi, R.S.; Ruanglek, V.; Upathanpreecha, T.; Vesaratchavest, M.; Eurwilaichitr, L.; Tanapongpipat, S. Expression and characterization of Aspergillus thermostable phytases in Pichia pastoris (2009), FEMS Microbiol. Lett., 290, 18-24.
[Shedova 2008] Shedova, E.; Lipasova, V.; Velikodvorskaya, G.; Ovadis, M.; Chernin, L.; Khmel, I. Phytase activity and its regulation in a rhizospheric strain of Serratia plymuthica (2008), Folia Microbiol. (Praha), 53, 110-114.
[Pavlova 2008] Pavlova, K.; Gargova, S.; Hristozova, T.; Tankova, Z. Phytase from antarctic yeast strain Cryptococcus laurentii AL27 (2008), Folia Microbiol. (Praha), 53, 29-34.
[Oomah 2008] Oomah, B.D.; Blanchard, C.; Balasubramanian, P. Phytic acid, phytase, minerals, and antioxidant activity in Canadian dry bean (Phaseolus vulgaris L.) cultivars (2008), J. Agric. Food Chem., 56, 11312-11319.
[Ullah 2008a] Ullah, A.H.; Sethumadhavan, K.; Mullaney, E.J. Salt effect on the pH profile and kinetic parameters of microbial phytases (2008), J. Agric. Food Chem., 56, 3398-3402.
[Ullah 2008b] Ullah, A.H.; Sethumadhavan, K.; Mullaney, E.J. Unfolding and refolding of Aspergillus niger PhyB phytase: role of disulfide bridges (2008), J. Agric. Food Chem., 56, 8179-8183.
[Rao 2008] Rao, D.E.; Rao, K.V.; Reddy, V.D. Cloning and expression of Bacillus phytase gene (phy) in Escherichia coli and recovery of active enzyme from the inclusion bodies (2008), J. Appl. Microbiol., 105, 1128-1137.
[Singh 2008] Singh, B.; Satyanarayana, T. Phytase production by Sporotrichum thermophile in a cost-effective cane molasses medium in submerged fermentation and its application in bread (2008), J. Appl. Microbiol., 105, 1858-1865.
[Correia 2008] Correia, I.; Aksu, S.; Adao, P.; Pessoa, J.C.; Sheldon, R.A.; Arends, I.W. Vanadate substituted phytase: Immobilization, structural characterization and performance for sulfoxidations (2008), J. Inorg. Biochem., 102, 318-329.
[Shao 2008] Shao, N.; Huang, H.; Meng, K.; Luo, H.; Wang, Y.; Yang, P.; Yao, B. Cloning, expression, and characterization of a new phytase from the phytopathogenic bacterium Pectobacterium wasabiae DSMZ 18074 (2008), J. Microbiol. Biotechnol., 18, 1221-1226.
[Farhat 2008] Farhat, A.; Chouayekh, H.; Ben Farhat, M.; Bouchaala, K.; Bejar, S. Gene cloning and characterization of a thermostable phytase from Bacillus subtilis US417 and assessment of its potential as a feed additive in comparison with a commercial enzyme (2008), Mol. Biotechnol., 40, 127-135.
[Watanabe 2009] Watanabe, T.; Ikeda, H.; Masaki, K.; Fujii, T.; Iefuji, H. Cloning and characterization of a novel phytase from wastewater treatment yeast Hansenula fabianii J640 and expression in Pichia pastoris (2009), J. Biosci. Bioeng., 108, 225-230.
[Fu 2011] Fu, D.; Li, Z.; Huang, H.; Yuan, T.; Shi, P.; Luo, H.; Meng, K.; Yang, P.; Yao, B. Catalytic efficiency of HAP phytases is determined by a key residue in close proximity to the active site (2011), Appl. Microbiol. Biotechnol., 90, 1295-1302.
[Dionisio 2011] Dionisio, G.; Madsen, C.; Holm, P.; Welinder, K.; Jorgensen, M.; Stoger, E.; Arcalis, E.; Brinch-Pedersen, H. Cloning and characterization of purple acid phosphatase phytases from wheat, barley, maize, and rice (2011), Plant Physiol., 156, 1087-1100.
[Wang 2013] Wang, Y.; Ye, X.; Ding, G.; Xu, F. Overexpression of phyA and appA genes improves soil organic phosphorus utilisation and seed phytase activity in Brassica napus (2013), PLoS ONE, 8, e60801.
[Ariza 2013] Ariza, A.; Moroz, O.V.; Blagova, E.V.; Turkenburg, J.P.; Waterman, J.; Roberts, S.M.; Vind, J.; Sj?holm, C.; Lassen, S.F.; De Maria, L.; Glitsoe, V.; Skov, L.K.; Wilson, K.S. Degradation of phytate by the 6-phytase from Hafnia alvei: a combined structural and solution study (2013), PLoS ONE, 8, e65062.
[Chanderman 2016] Chanderman, A.; Puri, A.; Permaul, K.; Singh, S. Production, characteristics and applications of phytase from a rhizosphere isolated Enterobacter sp. ACSS (2016), Bioprocess Biosyst. Eng., 39, 1577-1587 .
[Pal Roy 2017] Pal Roy, M.; Datta, S.; Ghosh, S. A novel extracellular low-temperature active phytase from Bacillus aryabhattai RS1 with potential application in plant growth (2017), Biotechnol. Prog., 33, 633-641 .
[Garcia-Mantrana 2016] Garcia-Mantrana, I.; Yebra, M.J.; Haros, M.; Monedero, V. Expression of bifidobacterial phytases in Lactobacillus casei and their application in a food model of whole-grain sourdough bread (2016), Int. J. Food Microbiol., 216, 18-24 .
[Cizeikiene 2015] Cizeikiene, D.; Juodeikiene, G.; Bartkiene, E.; Damasius, J.; Paskevicius, A. Phytase activity of lactic acid bacteria and their impact on the solubility of minerals from wholemeal wheat bread (2015), Int. J. Food Sci. Nutr., 66, 736-742 .
[Yu 2015] Yu, P.; Wang, X.T.; Liu, J.W. Purification and characterization of a novel cold-adapted phytase from Rhodotorula mucilaginosa strain JMUY14 isolated from Antarctic (2015), J. Basic Microbiol., 55, 1029-1039 .
[Kim 2015] Kim, B.H.; Lee, J.Y.; Lee, P.C. Purification, sequencing and evaluation of a divergent phytase from Penicillium oxalicum KCTC6440 (2015), J. Gen. Appl. Microbiol., 61, 117-123 .
[Graminho 2015] Graminho, E.R.; Takaya, N.; Nakamura, A.; Hoshino, T. Purification, biochemical characterization, and genetic cloning of the phytase produced by Burkholderia sp. strain a13 (2015), J. Gen. Appl. Microbiol., 61, 15-23 .
[Tan 2015] Tan, H.; Wu, X.; Xie, L.; Huang, Z.; Gan, B.; Peng, W. Cloning, overexpression, and characterization of a metagenome-derived phytase with optimal activity at low pH (2015), J. Microbiol. Biotechnol., 25, 930-935 .
[Tan 2016] Tan, H.; Miao, R.; Liu, T.; Cao, X.; Wu, X.; Xie, L.; Huang, Z.; Peng, W.; Gan, B. Enhancing the thermal resistance of a novel acidobacteria-derived phytase by engineering of disulfide bridges (2016), J. Microbiol. Biotechnol., 26, 1717-1722 .
[Mootapally 2016] Mootapally, C.; Nathani, N.; Patel, A.; Jakhesara, S.; Joshi, C. Mining of ruminant microbial phytase (RPHY1) from metagenomic data of Mehsani buffalo breed identification, gene cloning, and characterization (2016), J. Mol. Microbiol. Biotechnol., 26, 252-260 .
[Ribeiro Correa 2015] Ribeiro Correa, T.; de Queiroz, M.; de Araujo, E. Cloning, recombinant expression and characterization of a new phytase from Penicillium chrysogenum (2015), Microbiol. Res., 170, 205-212 .
[Fakhravar 2018] Fakhravar, A.; Hesampour, A. Rational design-based engineering of a thermostable phytase by site-directed mutagenesis (2018), Mol. Biol. Rep., 45, 2053-2061 .
[Demir 2018] Demir, Y.; Dikbas, N.; Beydemir, S. Purification and biochemical characterization of phytase enzyme from Lactobacillus coryniformis (MH121153) (2018), Mol. Biotechnol., 60, 783-790 .
[Holme 2017] Holme, I.; Dionisio, G.; Madsen, C.; Brinch-Pedersen, H. Barley HvPAPhy_a as transgene provides high and stable phytase activities in mature barley straw and in grains (2017), Plant Biotechnol. J., 15, 415-422 .
[Pal Roy 2016] Pal Roy, M.; Mazumdar, D.; Dutta, S.; Saha, S.P.; Ghosh, S. Cloning and expression of phytase appA gene from Shigella sp. CD2 in Pichia pastoris and comparison of properties with recombinant enzyme expressed in E. coli (2016), PLoS ONE, 11, e0145745 .
[Tsang 2017] Tsang, P.W.; Fong, W.P.; Samaranayake, L.P. Candida albicans orf19.3727 encodes phytase activity and is essential for human tissue damage (2017), PLoS ONE, 12, e0189219 .
[Lee 2015] Lee, S.; Cho, J.; Bok, J.; Kang, S.; Choi, Y.; Lee, P. Characterization, gene cloning, and sequencing of a fungal phytase, PhyA, from Penicillium oxalicum PJ3 (2015), Prep. Biochem. Biotechnol., 45, 336-347 .
[Niu 2017] Niu, C.; Yang, P.; Luo, H.; Huang, H.; Wang, Y.; Yao, B. Engineering the residual side chains of HAP phytases to improve their pepsin resistance and catalytic efficiency (2017), Sci. Rep., 7, 42133 .